hsa-miR-6815-5p
Homo sapiens, miRTarBase

Content: experimentally tested microRNA to target interactions; genes are those of the organism named

Weak evidence from HITS-CLIP, PMID 23313552 (4):
NLK, SCAMP3, SLC2A5, STK4

Weak evidence from HITS-CLIP, PMID 23824327 (9):
- PAK4 (p21 (RAC1) activated kinase 4)
- PTPN3 (protein tyrosine phosphatase non-receptor type 3)
- ANKFY1 (ankyrin repeat and FYVE domain containing 1)
- EIF2S3 (eukaryotic translation initiation factor 2 subunit gamma)
- PUS3 (pseudouridine synthase 3)
- ATP6V1G3 (ATPase H+ transporting V1 subunit G3)
- THAP5 (THAP domain containing 5)
- ARSK (arylsulfatase family member K)
- WSB1 (WD repeat and SOCS box containing 1)

Weak evidence from HITS-CLIP, PMID 27418678 (2):
- RPRD2 (regulation of nuclear pre-mRNA domain containing 2)
- ZC3H12D (zinc finger CCCH-type containing 12D)

Weak evidence from PAR-CLIP, PMID 20371350 (5):
- HIC2 (HIC ZBTB transcriptional repressor 2)
- HSPA1B (heat shock protein family A (Hsp70) member 1B)
- ISLR2 (immunoglobulin superfamily containing leucine rich repeat 2)
- RAC3 (Rac family small GTPase 3)
- YKT6 (YKT6 vesicular SNARE protein)

Weak evidence from PAR-CLIP, PMID 21572407 (2):
- H2BC21 (H2B clustered histone 21)
- UCK2 (uridine-cytidine kinase 2)

Weak evidence from PAR-CLIP, PMID 22012620 (3):
- ZFP14 (ZFP14 zinc finger protein)
- FGF5 (fibroblast growth factor 5)
- PARP2 (poly(ADP-ribose) polymerase 2)

Weak evidence from PAR-CLIP, PMID 22291592 (2):
DESI1, SLC13A4

Weak evidence from PAR-CLIP, PMID 23446348 (5):
BCL2L13 H2AC1 H2AC13 H2BC3 TSC22D3

Weak evidence from PAR-CLIP, PMID 23592263 (26):
BUB3 CDKN1A CRTAP DPM2 EIF4EBP2 ELOVL1 GLO1 KIAA0930 KIAA1191 LNPK MCFD2 MEMO1 MTRF1L PATL1 RAP1GDS1 RETREG3 RHOBTB3 RNF41 SAMD4B SF3B3 TMEM170A TSPAN3 UBE2Q1 WNT7B ZBTB40
ZNF451

Weak evidence from PAR-CLIP, PMID 26701625 (15):
- ABL1 (ABL proto-oncogene 1, non-receptor tyrosine kinase)
- AP2B1 (adaptor related protein complex 2 subunit beta 1)
- C1QTNF1 (C1q and TNF related 1)
- GPRC5A (G protein-coupled receptor class C group 5 member A)
- HMGA1 (high mobility group AT-hook 1)
- HNRNPA0 (heterogeneous nuclear ribonucleoprotein A0)
- LDHA (lactate dehydrogenase A)
- MAFK (MAF bZIP transcription factor K)
- NACC1 (nucleus accumbens associated 1)
- NFIC (nuclear factor I C)
- PLEKHB2 (pleckstrin homology domain containing B2)
- TOB2 (transducer of ERBB2, 2)
- TTYH3 (tweety family member 3)
- WBP2 (WW domain binding protein 2)
- ZMIZ2 (zinc finger MIZ-type containing 2)

Weak evidence from PAR-CLIP, PMID 27292025 (3):
ATP5F1D, HMGN2, TOR2A
